superpathway of phospholipid biosynthesis II (plants)

Organisms with evidence: Arabidopsis thaliana col, Glycine max, Limnanthes douglasii, Pisum sativum, Ricinus communis, Triticum aestivum, Vigna radiata radiata
Source: MetaCyc
The source copy stores no step order; order and directions below are inferred from shared metabolites.

Reactions in order:
1. H+ + L-serine => ethanolamine + CO2 (EC 4.1.1.-; RXN-5641)
   enzyme: serine decarboxylase, gene not recorded (protein serine decarboxylase subunit)
   enzyme: serine decarboxylase [Brassica napus], encoded by BnSDC
   enzyme: serine decarboxylase [Arabidopsis thaliana], encoded by AtSDC
2. ethanolamine + ATP => H+ + O-phosphoethanolamine + ADP (EC 2.7.1.82; ETHANOLAMINE-KINASE-RXN)
   enzyme: ethanolamine kinase, gene not recorded; inhibited by N-ethylmaleimide, EDTA, iodoacetamide
   enzyme: ethanolamine kinase, gene not recorded
   enzyme: ethanolamine kinase [Homo sapiens], encoded by ETNK1 (Q9HBU6); located in cytoplasm
   enzyme: ethanolamine kinase, gene not recorded; activated by EGTA; inhibited by Ca2+, o-phenanthroline
   enzyme: ethanolamine kinase [Medicago truncatula], encoded by TC96379
   follows step 22
3. S-adenosyl-L-methionine + O-phosphoethanolamine => H+ + S-adenosyl-L-homocysteine + N-methylethanolamine phosphate (EC 2.1.1.103; 2.1.1.103-RXN)
   enzyme: phosphoethanolamine N-methyltransferase, gene not recorded
   enzyme: S-adenosyl-L-methionine:ethanolamine-phosphate N-methyltransferase, gene not recorded (protein phosphoethanolamine N-methyltransferase)
   enzyme: phosphoethanolamine N-methyltransferase [Spinacia oleracea], encoded by PEAMT
   enzyme: phosphoethanolamine N-methyltransferase [Arabidopsis thaliana], encoded by NMT 1
4. S-adenosyl-L-methionine + N-methylethanolamine phosphate => H+ + N-dimethylethanolamine phosphate + S-adenosyl-L-homocysteine (EC 2.1.1.103; RXN-5642)
   enzyme: S-adenosyl-L-methionine:N-methylethanolamine-phosphate N-methyltransferase, gene not recorded (protein phosphoethanolamine N-methyltransferase)
   enzyme: N-methylphosphoethanolamine N-methyltransferase, gene not recorded
   enzyme: S-adenosyl-L-methionine:N-methylethanolamine-phosphate N-methyltransferase [Arabidopsis thaliana], encoded by NMT 1
   enzyme: S-adenosyl-L-methionine:N-methylethanolamine-phosphate N-methyltransferase [Spinacia oleracea], encoded by PEAMT
5. H+ + N-dimethylethanolamine phosphate + CTP => CDP-N-dimethylethanolamine + diphosphate (EC 2.7.7.-; RXN4FS-3)
   enzyme: N-dimethylphosphoethanolamine cytidylyltransferase, gene not recorded
6. CDP-N-dimethylethanolamine + a 1,2-diacyl-sn-glycerol => a phosphatidyl-N-dimethylethanolamine + CMP + H+ (EC 2.7.8.-; RXN4FS-4)
   no enzyme is linked to this step in the database
   follows step 11
7. H+ + N-methylethanolamine phosphate + CTP => CDP-N-methylethanolamine + diphosphate (EC 2.7.7.57; 2.7.7.57-RXN)
   enzyme: N-methylphosphoethanolamine cytidylyltransferase, gene not recorded
   follows step 3
8. CDP-N-methylethanolamine + a 1,2-diacyl-sn-glycerol => a phosphatidyl-N-methylethanolamine + CMP + H+ (EC 2.7.8.-; RXN4FS-1)
   no enzyme is linked to this step in the database
   follows step 11
9. S-adenosyl-L-methionine + a phosphatidyl-N-methylethanolamine => a phosphatidyl-N-dimethylethanolamine + H+ + S-adenosyl-L-homocysteine (EC 2.1.1.71; 2.1.1.71-RXN)
   enzyme: phosphatidyl-N-methylethanolamine N-methyltransferase, gene not recorded
   enzyme: phosphatidyl-N-methylethanolamine N-methyltransferase [Bradyrhizobium japonicum], encoded by pmtX1 (Q89ES8)
   enzyme: phosphatidyl-N-methylethanolamine N-methyltransferase [Rattus norvegicus], encoded by Pemt (Q08388); inhibited by S-adenosyl-L-homocysteine; located in endoplasmic reticulum membrane
   enzyme: phosphatidyl-N-methylethanolamine N-methyltransferase [Saccharomyces cerevisiae], encoded by OPI3 (YJR073C); cofactors: Ca2+, Mg2+; inhibited by Hg2+, Triton X-100, S-adenosyl-L-homocysteine, octyl β-D-glucopyranoside, p-chloromercuriphenylsulfonate, cholate
10. S-adenosyl-L-methionine + a phosphatidyl-N-dimethylethanolamine => a phosphatidylcholine + S-adenosyl-L-homocysteine + H+ (EC 2.1.1.71; RXN4FS-2)
   enzyme: phosphatidyl-N-dimethylethanolamine N-methyltransferase [Rattus norvegicus], encoded by Pemt (Q08388); inhibited by S-adenosyl-L-homocysteine; located in endoplasmic reticulum membrane
   enzyme: phosphatidyl-N-dimethylethanolamine N-methyltransferase [Saccharomyces cerevisiae], encoded by OPI3 (YJR073C)
   enzyme: phosphatidyl-N-dimethylethanolamine N-methyltransferase, gene not recorded
   enzyme: phosphatidyl-N-dimethylethanolamine N-methyltransferase [Bradyrhizobium japonicum], encoded by pmtX1 (Q89ES8)
   follows step 6
11. a phosphatidylcholine + CMP + H+ <=> a 1,2-diacyl-sn-glycerol + CDP-choline (EC 2.7.8.2; RXN-5781)
   enzyme: cholinephosphotransferase, gene not recorded (protein aminoalcoholphosphotransferase); inhibited by CMP, Ca2+
   enzyme: diacylglycerol cholinephosphotransferase [Treponema denticola], encoded by CPT (Q73RR4); cofactors: Mn2+
   enzyme: CDP-choline:1,2-diacylglycerol cholinephosphotransferase, gene not recorded
   enzyme: CDP-choline:1,2-diacylglycerol cholinephosphotransferase, gene not recorded (protein aminoalcoholphosphotransferase); inhibited by CMP (allosteric), Ca2+
   enzyme: CDP-choline:1,2-diacylglycerol cholinephosphotransferase, gene not recorded; inhibited by CDP-ethanolamine (competitive), CDP-choline (competitive)
   enzyme: 1,2-diacyl-sn-glycerol cholinephosphotransferase [Homo sapiens], encoded by CEPT1 (PRO1101); cofactors: Mg2+; located in endoplasmic reticulum membrane
   enzyme: cholinephosphotransferase [Saccharomyces cerevisiae], encoded by CPT1 (YNL130C); cofactors: a phospholipid; activated by Mg2+; inhibited by octyl β-D-glucopyranoside, decylglucoside, CMP
   enzyme: cholinephosphotransferase, gene not recorded (protein aminoalcoholphosphotransferase); inhibited by Ca2+, CMP
   enzyme: CDP-choline:1,2-diacyl-sn-glycerol cholinephosphotransferase, gene not recorded (protein aminoalcoholphosphotransferase); inhibited by CMP (allosteric), Ca2+
   enzyme: CDP-choline:1,2-diacyl-sn-glycerol cholinephosphotransferase [Glycine max], encoded by AAPT1
   enzyme: CDP-choline:1,2-diacyl-sn-glycerol cholinephosphotransferase [Arabidopsis thaliana], encoded by AAPT1, AAPT2
12. H+ + O-phosphoethanolamine + CTP => CDP-ethanolamine + diphosphate (EC 2.7.7.14; 2.7.7.14-RXN)
   enzyme: CTP:ethanolaminephosphate cytidylyltransferase, gene not recorded (protein CDP-ethanolamine synthase); cofactors: Mg2+
   enzyme: ethanolamine-phosphate cytidylyltransferase [Arabidopsis thaliana], encoded by AT2G38670 (At2g38670)
   enzyme: ethanolamine-phosphate cytidylyltransferase [Homo sapiens], encoded by PCYT2 (Q99447); cofactors: Mg2+
   follows step 2
13. a 1,2-diacyl-sn-glycerol + CDP-ethanolamine => an L-1-phosphatidylethanolamine + CMP + H+ (EC 2.7.8.1; ETHANOLAMINEPHOSPHOTRANSFERASE-RXN)
   enzyme: ethanolaminephosphotransferase, gene not recorded (protein aminoalcoholphosphotransferase); inhibited by CMP, Ca2+
   enzyme: 1,2-diacyl-sn-glycerol ethanolaminephosphotransferase [Homo sapiens], encoded by CEPT1 (PRO1101); cofactors: Mg2+; located in endoplasmic reticulum membrane
   enzyme: 1,2-diacyl-sn-glycerol ethanolaminephosphotransferase [Homo sapiens], encoded by EPT1 (Q9C0D9); cofactors: Mg2+
   enzyme: CDP-ethanolamine:1,2-diacyl-sn-glycerol ethanolaminephosphotransferase, gene not recorded (protein aminoalcoholphosphotransferase); inhibited by Ca2+, CMP
   enzyme: ethanolaminephosphotransferase [Arabidopsis thaliana], encoded by AAPT1, AAPT2
   follows step 11
14. glycerone phosphate + NAD(P)H + H+ => sn-glycerol 3-phosphate + NAD(P)+ (EC 1.1.1.94; GLYC3PDEHYDROGBIOSYN-RXN)
   enzyme: glycerol-3-phosphate dehydrogenase [Clostridium acetobutylicum], encoded by gpsA (CA_C1712)
   enzyme: glycerol-3-phosphate dehydrogenase [Escherichia coli], encoded by gpsA (b3608); inhibited by sn-glycerol 3-phosphate (competitive), palmitoyl-CoA (noncompetitive), a long-chain fatty acyl-CoA; located in cytosol
   enzyme: glycerol-3-phosphate dehydrogenase [Synechocystis sp. PCC 6803], encoded by gpsA (slr1755)
15. an acyl-[acyl-carrier protein] + sn-glycerol 3-phosphate => a 1-acyl-sn-glycerol 3-phosphate + a soluble [acyl-carrier protein] (EC 2.3.1.15; RXN-10462)
   enzyme: acyl-acp:sn-glycerol-3-phosphate 1-O-acyltransferase [Escherichia coli], encoded by plsB (b4041); located in inner membrane (sensu Gram-negative Bacteria)
   enzyme: acyl-acp:sn-glycerol-3-phosphate 1-O-acyltransferase [Arabidopsis thaliana], encoded by ATS1 (At1g32200)
   enzyme: acyl-acp:sn-glycerol-3-phosphate 1-O-acyltransferase [Homo sapiens], encoded by GPAM (Q9HCL2); located in plasma membrane (sensu Animalia), mitochondrial inner membrane, mitochondrial outer membrane, mitochondrion
16. an acyl-CoA + sn-glycerol 3-phosphate => a 1-acyl-sn-glycerol 3-phosphate + coenzyme A (EC 2.3.1.15; RXN-1381)
   enzyme: glycerol-3-phosphate O-acyltransferase [Arabidopsis thaliana], encoded by GPAT9 (At5g60620)
   enzyme: acyl-CoA:sn-glycerol-3-phosphate 1-O-acyltransferase [Escherichia coli], encoded by plsB (b4041); activated by Mg2+, spermidine; inhibited by L-glyceraldehyde 3-phosphate (competitive), 3,4,-dihydroxybutylphosphonate (mixed), ACP-MONOMER, DL-glyceraldehyde 3-phosphate (mixed), 1,3-propanediol-P (mixed), coenzyme A, diacetyl, phenylglyoxal, ethyleneglycol phosphate (mixed), glycerone phosphate (mixed), phosphate (competitive); located in inner membrane (sensu Gram-negative Bacteria)
   enzyme: glycerol-3-phosphate-O-acyltransferase [Saccharomyces cerevisiae], encoded by SCT1 (YBL011W), GPT2 (YKR067W)
   enzyme: glycerol 3-phosphate acyltransferase [Homo sapiens], encoded by GPAM (Q9HCL2); located in plasma membrane (sensu Animalia), mitochondrial inner membrane, mitochondrial outer membrane, mitochondrion
   follows step 14
17. an acyl-[acyl-carrier protein] + a 1-acyl-sn-glycerol 3-phosphate => a 1,2-diacyl-sn-glycerol 3-phosphate + a soluble [acyl-carrier protein] (EC 2.3.1.51; 1-ACYLGLYCEROL-3-P-ACYLTRANSFER-RXN)
   enzyme: acyl-[acp]:1-acyl-sn-glycerol-3-phosphate 2-O-acyltransferase [Escherichia coli], encoded by plsC (b3018); located in inner membrane (sensu Gram-negative Bacteria)
   enzyme: lysophosphatidate acyltransferase [Arabidopsis thaliana], encoded by ATS2 (At4g30580)
   enzyme: 1-acyl-sn-gylcerol-3-phosphate acyl transferase [Saccharomyces cerevisiae], encoded by SLC1 (YDL052C)
   enzyme: 1-acylglycerol-3-phosphate acyltransferase [Streptococcus pneumoniae], encoded by plsC (spr1465)
   follows step 15
18. an acyl-CoA + a 1-acyl-sn-glycerol 3-phosphate => a 1,2-diacyl-sn-glycerol 3-phosphate + coenzyme A (EC 2.3.1.51; RXN-1623)
   enzyme: lysophosphatidate acyltransferase, gene not recorded
   enzyme: 1-acyl-sn-glycerol-3-phosphate acyltransferase epsilon [Homo sapiens], encoded by AGPAT5 (Q9NUQ2); located in membrane
   enzyme: 1-acyl-sn-glycerol-3-phosphate acyltransferase gamma [Homo sapiens], encoded by AGPAT3 (UNQ759/PRO1490)
   enzyme: acyl-CoA:1-acyl-sn-glycerol-3-phosphate 2-O-acyltransferase [Escherichia coli], encoded by plsC (b3018); located in inner membrane (sensu Gram-negative Bacteria)
   enzyme: 1-acyl-sn-glycerol-3-phosphate acyltransferase beta [Homo sapiens], encoded by AGPAT2 (O15120); located in membrane
   enzyme: 1-acyl-sn-glycerol-3-phosphate acyl transferase [Saccharomyces cerevisiae], encoded by SLC1 (YDL052C)
   enzyme: 1-acyl-sn-glycerol-3-phosphate acyltransferase delta [Homo sapiens], encoded by AGPAT4 (UNQ499/PRO1016)
   enzyme: 1-acyl-sn-glycero-3-phosphate acyltransferase [Homo sapiens], encoded by AGPAT1 (Q99943); located in endoplasmic reticulum membrane
   enzyme: lysophosphatidate acyltransferase [Limnanthes douglasii], encoded by LAT1, LAT2
   follows step 15, 16
19. CTP + a 1,2-diacyl-sn-glycerol 3-phosphate + H+ => a CDP-diacylglycerol + diphosphate (EC 2.7.7.41; CDPDIGLYSYN-RXN)
   enzyme: phosphatidate cytidylyltransferase [Arabidopsis thaliana], encoded by VTE5 (At5g04490); located in chloroplast membrane
   enzyme: phosphatidate cytidylyltransferase, gene not recorded (protein phosphatidate cytidylyltransferase 1)
   enzyme: CTP:phosphatidate cytidyltransferase [Escherichia coli], encoded by cdsA (b0175); located in inner membrane (sensu Gram-negative Bacteria)
   enzyme: CDP-diacylglycerol synthase [Arabidopsis thaliana], encoded by AT1G62430 (At1g62430); located in membrane
   enzyme: CDP-diacylglycerol synthase, gene not recorded
   enzyme: phosphatidate cytidylyltransferase [Staphylococcus aureus], encoded by cdsA (SAV1261)
   enzyme: phosphatidate cytidylyltransferase [Homo sapiens], encoded by CDS1; located in membrane, endoplasmic reticulum
   enzyme: phosphatidate cytidylyltransferase [Homo sapiens], encoded by CDS2; located in mitochondrial inner membrane
   follows step 17
20. a CDP-diacylglycerol + L-serine => CMP + a 3-sn-phosphatidyl-L-serine + H+ (EC 2.7.8.8; PHOSPHASERSYN-RXN)
   enzyme: phosphatidylserine synthase [Escherichia coli], encoded by pssA (b2585); activated by Triton X-100, phosphatidylglycerolphosphate (1-palmitoyl, 2-oleoyl), a cardiolipin; located in cytosol, inner membrane (sensu Gram-negative Bacteria)
   enzyme: CDP-diacylglycerol:L-serine O-phophatidyltransferase, gene not recorded (protein phosphatidylserine synthase)
   enzyme: phosphatidylserine synthase [Bacillus subtilis], encoded by pssA (BSU02270); activated by Mn2+ (allosteric); located in plasma membrane (sensu Gram-positive Bacteria)
   enzyme: CDP-diacylglycerol:L-serine O-phophatidyltransferase [Triticum aestivum], encoded by PSS1
21. a 3-sn-phosphatidyl-L-serine + H+ => an L-1-phosphatidylethanolamine + CO2 (EC 4.1.1.65; PHOSPHASERDECARB-RXN)
   enzyme: phosphatidylserine decarboxylase, encoded by PSD2, PSD3, PSD1
   enzyme: phosphatidylserine decarboxylase, gene not recorded (protein phosphatidylserine decarboxylase, β subunit + phosphatidylserine decarboxylase, α subunit); cofactors: a pyruvoyl cofactor; inhibited by cyanoborohydride, hydroxylamine, hydrazine, borohydride
   enzyme: phosphatidylserine decarboxylase [Homo sapiens], encoded by PISD
   enzyme: phosphatidylserine decarboxylase [Escherichia coli], encoded by psd
   follows step 22
22. an L-1-phosphatidylethanolamine + L-serine <=> a 3-sn-phosphatidyl-L-serine + ethanolamine (EC 2.7.8.29; RXN-1382)
   enzyme: L-serine-phosphatidylethanolamine phosphatidyltransferase [Homo sapiens], encoded by PTDSS2 (Q9BVG9); located in membrane
   follows step 13
23. S-adenosyl-L-methionine + N-dimethylethanolamine phosphate => H+ + phosphocholine + S-adenosyl-L-homocysteine (EC 2.1.1.103; RXN-5643)
   enzyme: S-adenosyl-L-methionine:N-dimethylethanolamine-phosphate N-methyltransferase, gene not recorded (protein phosphoethanolamine N-methyltransferase)
   enzyme: S-adenosyl-L-methionine:N-dimethylethanolamine-phosphate N-methyltransferase [Arabidopsis thaliana], encoded by NMT 1
   enzyme: S-adenosyl-L-methionine:N-dimethylethanolamine-phosphate N-methyltransferase [Spinacia oleracea], encoded by PEAMT
   follows step 4
24. choline + ATP => H+ + phosphocholine + ADP (EC 2.7.1.32; CHOLINE-KINASE-RXN)
   enzyme: choline kinase [Treponema denticola], encoded by licCA (Q7WYX5)
   enzyme: choline kinase [Homo sapiens], encoded by CHKA (P35790); cofactors: Mg2+; inhibited by hemicholinium-3
   enzyme: choline kinase [Saccharomyces cerevisiae], encoded by CKI1 (YLR133W); cofactors: Mg2+; inhibited by Hg2+, ADP, Cu2+
   enzyme: choline kinase, gene not recorded
   enzyme: choline kinase, gene not recorded; inhibited by N-dimethylethanolamine (competitive)
   enzyme: choline kinase [Streptococcus pneumoniae], encoded by licA (Q8DPI4); cofactors: Mg2+; located in cytosol
   enzyme: choline kinase [Glycine max], encoded by GmCK1, GmCK2
25. CTP + phosphocholine + H+ => CDP-choline + diphosphate (EC 2.7.7.15; 2.7.7.15-RXN)
   enzyme: choline-phosphate cytidylyltransferase [Homo sapiens], encoded by PCYT1A (P49585); located in membrane
   enzyme: choline-phosphate cytidylyltransferase [Saccharomyces cerevisiae], encoded by PCT1 (YGR202C)
   enzyme: choline-phosphate cytidylyltransferase [Streptococcus pneumoniae], encoded by licC (spr1145); cofactors: Mg2+; inhibited by Ca2+; located in cytosol
   enzyme: cholinephosphate cytidylyltransferase, gene not recorded (protein cholinephosphate cytidylyltransferase subunit)
   enzyme: cholinephosphate cytidylyltransferase, gene not recorded; activated by (indol-3-yl)acetate
   enzyme: CTP:phosphocholine cytidylyltransferase [Treponema denticola], encoded by licCA (Q7WYX5)
   enzyme: cholinephosphate cytidylyltransferase [Pisum sativum], encoded by PCT2
   follows step 23
26. a CDP-diacylglycerol + sn-glycerol 3-phosphate => CMP + 1-(3-sn-phosphatidyl)-sn-glycerol 3-phosphate + H+ (EC 2.7.8.5; PHOSPHAGLYPSYN-RXN)
   enzyme: phosphatidylglycerolphosphate synthase, gene not recorded; cofactors: Mn2+; activated by Triton X-100
   enzyme: CDP-diacylglycerol glycerol-3-phosphate 3-phosphatidyltransferase [Arabidopsis thaliana], encoded by PGPS1 (At2g39290); cofactors: Mn2+; activated by Triton X-100; inhibited by Ca2+
   enzyme: CDP-diacylglycerol--glycerol-3-phosphate 3-phosphatidyltransferase [Staphylococcus aureus], encoded by pgsA (Q2FZ11)
   enzyme: CDP-diacylglycerol--glycerol-3-phosphate 3-phosphatidyltransferase [Homo sapiens], encoded by PGS1 (Q32NB8)
   enzyme: phosphatidylglycerolphosphate synthase [Arabidopsis thaliana], encoded by PGPS2 (At3g55030); cofactors: Mn2+; activated by Triton X-100; inhibited by Ca2+
   enzyme: CDP-diacylglycerol—glycerol-3-phosphate 3-phosphatidyltransferase [Escherichia coli], encoded by pgsA (b1912); cofactors: Mg2+; inhibited by Ca2+, a CDP-diacylglycerol, a CDP-diacylglycerol (uncompetitive), L-glyceraldehyde 3-phosphate (competitive), sn-glycerol 3-phosphate; located in inner membrane (sensu Gram-negative Bacteria)
   follows step 19, 14
27. 1-(3-sn-phosphatidyl)-sn-glycerol 3-phosphate + H2O => an L-1-phosphatidyl-sn-glycerol + phosphate (EC 3.1.3.27; PGPPHOSPHA-RXN)
   enzyme: phosphatidylglycerophosphatase [Staphylococcus aureus], encoded by pgpB (Q2FYL6)
   enzyme: phosphatidylglycerophosphatase [Escherichia coli], encoded by pgpB (b1278); located in inner membrane (sensu Gram-negative Bacteria), outer membrane (sensu Gram-negative Bacteria)
   enzyme: phosphatidylglycerolphosphate phosphatase, gene not recorded; cofactors: Mg2+; inhibited by Mn2+, Triton X-100
   enzyme: phosphatidylglycerophosphatase [Escherichia coli], encoded by pgpC (b2560); cofactors: Mg2+; inhibited by phosphate, Hg2+, sodium fluoride; located in inner membrane (sensu Gram-negative Bacteria)
   enzyme: phosphatidylglycerophosphatase [Escherichia coli], encoded by pgpA (b0418); cofactors: Mg2+; located in inner membrane (sensu Gram-negative Bacteria)
28. a CDP-diacylglycerol + myo-inositol => a 1-phosphatidyl-1D-myo-inositol + CMP + H+ (EC 2.7.8.11; 2.7.8.11-RXN)
   enzyme: CDP-diacylglycerol:myo-inositol phosphatidyltransferase, gene not recorded (protein AtPIS1); cofactors: Mn2+, Mg2+
   enzyme: phosphatidylinositol synthase [Saccharomyces cerevisiae], encoded by PIS1 (YPR113W)
   enzyme: phosphatidylinositol synthase [Homo sapiens], encoded by CDIPT (O14735); activated by Mg2+, Mn2+; inhibited by diphosphate, Zn2+, phosphate, Ca2+; located in endoplasmic reticulum membrane, Golgi membrane
   enzyme: CDP-diacylglycerol:myo-inositol phosphatidyltransferase [Arabidopsis thaliana], encoded by AtPIS1
   follows step 19

Genes (67): BnSDC, AtSDC, ETNK1, TC96379, PEAMT, NMT 1, pmtX1, Pemt, OPI3, CPT, CEPT1, CPT1, AAPT1, AAPT2, AT2G38670, PCYT2, EPT1, gpsA, plsB, ATS1, GPAM, GPAT9, SCT1, GPT2, plsC, ATS2, SLC1, AGPAT5, AGPAT3, AGPAT2, AGPAT4, AGPAT1, LAT1, LAT2, VTE5, cdsA, AT1G62430, CDS1, CDS2, pssA, PSS1, PISD, PSD2, PSD3, PSD1, psd, PTDSS2, licCA, CHKA, CKI1, licA, GmCK1, GmCK2, PCYT1A, PCT1, licC, PCT2, PGPS1, pgsA, PGS1, PGPS2, pgpB, pgpC, pgpA, PIS1, CDIPT, AtPIS1

Identifier: PHOSLIPSYN2-PWY
Synonyms: phosphoglyceride biosynthesis
Pathway class: Phospholipid Biosynthesis
Sub-pathways: CDP-diacylglycerol biosynthesis II; phosphatidylcholine biosynthesis I; phosphatidylcholine biosynthesis II; phosphatidylcholine biosynthesis III; phosphatidylcholine biosynthesis IV; phosphatidylethanolamine biosynthesis II; CDP-diacylglycerol biosynthesis I; phosphatidylserine and phosphatidylethanolamine biosynthesis I
Expected taxonomic range: Viridiplantae
Key reactions: ethanolamine-phosphate cytidylyltransferase
References: PMID 16774646

Summary:
Phospholipids are the major structural components of biological membranes. Some phospholipids (i.e. phosphatidylinositol) also serve as important lipid-signaling molecules. In plants, phospholipids predominate extra-chloroplast membranes including the plasma membrane, mitochondria membrane, endoplasmic reticulum, and microsomal membrane, with phosphatidylcholine and phosphatidylethanolamine being the major constituents. On the other hand, glycolipids predominate chloroplast envolope and thylakoid membranes. Phosphatidylglycerol is the only phospholipid found in chloroplast thylakoids, and is critical for the structural and functional integrity of the thylakoid membranes.

Phospholipids are mostly synthesized in the endoplasmic reticulum membrane. Once synthesized, they are transported to other phospholipid containing membranes. However, genetic and biochemical evidence has demonstrated that phosphatidylglycerol can be synthesized in the plastids [PMID 16774646]. In addition, mitochondria also contain enzymes for phospholipid synthesis, thus we cannot rule out the possibility that phospholipids can be synthesized there.
